3-[(1E,4R)-4-Hydroxycyclohex-2-en-1-ylidene]-2-oxopropanoate <=> (3E)-3-[(1R,5R,6S)-5-Hydroxy-7-oxabicyclo[4.1.0]heptan-2-ylidene]-2-oxopropanoate
KEGG reaction R11066

[Equation]
3-[(1E,4R)-4-Hydroxycyclohex-2-en-1-ylidene]-2-oxopropanoate <=> (3E)-3-[(1R,5R,6S)-5-Hydroxy-7-oxabicyclo[4.1.0]heptan-2-ylidene]-2-oxopropanoate

[Compounds]
- 3-[(1E,4R)-4-Hydroxycyclohex-2-en-1-ylidene]-2-oxopropanoate (C21085, C9H10O4)
- (3E)-3-[(1R,5R,6S)-5-Hydroxy-7-oxabicyclo[4.1.0]heptan-2-ylidene]-2-oxopropanoate (C21086, C9H10O5)

[Substrate-product pairs]
- 3-[(1E,4R)-4-Hydroxycyclohex-2-en-1-ylidene]-2-oxopropanoate / (3E)-3-[(1R,5R,6S)-5-Hydroxy-7-oxabicyclo[4.1.0]heptan-2-ylidene]-2-oxopropanoate (RC03340)

[Pathways]
- Biosynthesis of various antibiotics (map00998)
- Metabolic pathways (map01100)
- Biosynthesis of secondary metabolites (map01110)

[Modules]
- Bacilysin biosynthesis, prephenate => bacilysin (M00787)

[Comment]
- unclear reaction
